Text mining of the figure suggests these Homo sapiens genes: MIR224, MIR1229, SFRP2, APC, CTNNB1, MIR548B, ZEB2, TGFBR2, RHOA, SMAD4, TGFBR1, SMAD3, SMAD2, CDC42, CDH1, SMAD7, MIR1269A, CDH2, DROSHA
Text mining of the figure suggests these Mus musculus genes: Sfrp2, Apc, Ctnnb1, Zeb2, Tgfbr2, Rhoa, Smad4, Tgfbr1, Smad3, Smad2, Cdc42, Cdh1, Smad7, Cdh2, Drosha

Caption: miRNAs regulate the EMT process in cancer. miRNAs post-transcriptionally suppress the expression of key players of the EMT program at multiple levels. Initially, EMT is triggered upon activation of several pathways such as TGF-β and WNT/β-catenin signaling pathways. The multiple components of these signaling pathways are targeted by various miRNAs. Activation of these signaling pathways promotes the expression of EMT-inducing transcription factors (ZEB, SNAIL and TWIST) that function pleiotropically to induce the acquisition of the mesenchymal properties. These transcription factors bind to the promoter regions of specific miRNAs and regulate their expression. On the other hand, miRNAs can target the 3′UTRs of the mRNAs that encode these transcription factors. Some of these miRNAs and transcription factors form a double negative feedback loop. The TGF-β signaling pathway regulates cytoskeletal dynamics through regulating RhoA and CDC42, which are targeted by miRNAs. mRNAs encoding adhesion molecules such as E-cadherin and N-cadherin are also targeted by miRNAs. Green boxes represent an EMT inhibitory role by the indicated miRNAs, whereas red boxes represent the induction of the EMT process by the indicated miRNAs.
Paper: Non-coding RNAs and epithelial mesenchymal transition in cancer: molecular mechanisms and clinical implications. Hashem Khanbabaei, et al. J Exp Clin Cancer Res. 2022;41:278. PMC9479306, F1
Pathway figure: Non-coding RNAs and epithelial mesenchymal transition in cancer: molecular mechanisms and clinical implications
